Pdia4 (MGI:MGI:104864)
Organism: Mus musculus
Type: Gene Ontology causal activity model

Annotated activities:
- Pdia4 has integrin binding; input Itgb3 [PMID 28576878]
- Pdia4 acts causally upstream of or within platelet aggregation [PMID 28576878]
- Pdia4 acts causally upstream of or within blood coagulation, fibrin clot formation [PMID 28576878]
- Pdia4 has protein disulfide isomerase activity; input Itgb3 [PMID 28576878]
Other statements:
- Pdia4 (located in cell surface) [GO_REF:0000008]
- Pdia4 (located in endoplasmic reticulum) [PMID 24239381]
- Pdia4 (located in endoplasmic reticulum) [PMID 35353806]